Galactose metabolism in Clostridium perfringens (strain SM101 / Type A)

Class: Carbohydrate metabolism

Member: Galactokinase, gene galK (CPR_1345), UniProt Q0ST92, EC 2.7.1.6
  alpha-D-galactose + ATP = alpha-D-galactose 1-phosphate + ADP + H(+) [RHEA:13553]
  Location: Cytoplasm
  Evidence for the pathway: by sequence model
Member: Galactose-1-phosphate uridylyltransferase, gene galT (CPR_1346), UniProt Q0ST91, EC 2.7.7.12
  alpha-D-galactose 1-phosphate + UDP-alpha-D-glucose = alpha-D-glucose 1-phosphate + UDP-alpha-D-galactose [RHEA:13989]
  Location: Cytoplasm
  Evidence for the pathway: by sequence model
